EC 3.5.1.43: peptidyl-glutaminase (BRENDA)
BRENDA pathways: glutamate and glutamine metabolism
KEGG pathways: Alanine, aspartate and glutamate metabolism
MetaCyc pathways: L-asparagine biosynthesis III (tRNA-dependent); L-citrulline biosynthesis; L-glutamate biosynthesis I; L-glutamine degradation I; ammonia assimilation cycle III; glutaminyl-tRNAgln biosynthesis via transamidation

Kikuchi, M.; Sakaguchi, K. Peptidoglutaminase (Bacillus circulans) (1976), Methods Enzymol., 45B, 485-492.
Organisms: Niallia circulans
Protein: ATCC 21590
Substrates and products: benzyloxycarbonyl-D-Gln + H2O -> benzyloxycarbonyl-D-Glu + NH3; benzyloxycarbonyl-L-Gln + H2O -> benzyloxycarbonyl-L-Glu + NH3; benzyloxycarbonyl-L-Gln-Gly + H2O -> benzyloxycarbonyl-L-Glu-Gly + NH3 (peptidoglutaminase II); benzyloxycarbonyl-L-Gln-Gly methyl ester + H2O -> benzyloxycarbonyl-L-Glu-Gly methyl ester + NH3 (peptidoglutaminase II); benzyloxycarbonyl-L-Gln-L-Pro + H2O -> benzyloxycarbonyl-L-Glu-L-Pro + NH3 (peptidoglutaminase II); Gly-L-Gln + H2O -> Gly-L-Glu + NH3; Gly-L-Pro-L-Leu-Gly-L-Gln + H2O -> Gly-L-Pro-L-Leu-Gly-L-Glu + NH3 (peptidoglutaminase I); L-Gln + H2O -> L-Glu + NH3; L-Gln-Gly + H2O + H2O -> L-Glu-Gly + NH3 (peptidoglutaminase II); L-His-L-Ser-L-Gln-Gly-L-Thr-L-Phe-L-Thr + H2O -> L-His-L-Ser-L-Glu-Gly-L-Thr-L-Phe-L-Thr + NH3; L-Ile-L-Gln-L-Asn-L-CysH-L-Pro-L-Leu-Gly-acetate + H2O -> L-Ile-L-Glu-L-Asn-L-CysH-L-Pro-L-Leu-Gly-acetate + NH3; L-Leu-Gly-L-Gln + H2O -> L-Leu-Gly-L-Glu + NH3; L-Lys-L-Gln-Gly + H2O -> L-Lys-L-Glu-Gly + NH3; L-Phe-L-Gln-Gly + H2O -> L-Phe-L-Glu-Gly + NH3; L-Pro-L-Gln + H2O -> L-Pro-L-Glu + NH3; L-Pro-L-Leu-Gly-L-Gln + H2O -> L-Pro-L-Leu-Gly-L-Glu + NH3 (peptidoglutaminase I); L-Ser-L-Gln-Gly + H2O -> L-Ser-L-Glu-Gly + NH3; L-Tyr-L-Gln + H2O -> L-Tyr-L-Glu + NH3; N-acetyl-L-Gln + H2O -> N-acetyl-L-Glu + NH3; tert-amyloxycarbonyl-L-Gln-L-Leu-Gly + H2O -> tert-amyloxycarbonyl-L-Glu-L-Leu-Gly + NH3; tert-amyloxycarbonyl-L-Gln-L-Pro + H2O -> tert-amyloxycarbonyl-L-Glu-Pro + NH3; tert-amyloxycarbonyl-L-Gln-Pro + H2O -> tert-amyloxycarbonyl-L-Glu-L-Leu-Gly + NH3 (peptidoglutaminase II)
KM: 0.1 mM for N-acetyl-L-Gln; 0.11 mM for benzyloxycarbonyl-L-Gln; 0.12 mM for tert-amyloxycarbonyl-L-Gln-L-Pro; 0.16 mM for L-Tyr-L-Gln; 0.19 mM for L-Pro-L-Gln; 0.21 mM for benzyloxycarbonyl-L-Gln-L-Pro; 0.33 mM for Gly-L-Gln; 0.35 mM for L-Leu-Gly-L-Gln; 1.57 mM for benzyloxycarbonyl-D-Gln; 5 mM for L-Gln; 23.3 mM for L-Leu-Gly-L-Gln
Specific activity: 303 µmol/min/mg
Subunits: dimer (2 * 42000, peptidoglutaminase I, SDS-PAGE)
Molecular weight: 42000 Da (2 * 42000, peptidoglutaminase I, SDS-PAGE)

Kikuchi, M.; Sakaguchi, K. Chemical and physical properties of peptidoglutaminase I and II from Bacillus circulans (1976), Biochim. Biophys. Acta, 427, 285-294.
Organisms: Niallia circulans
Natural substrates and products: enzyme catalyzes the hydrolysis of gamma-amide of glutamine whose alpha-amino and/or alpha-carboxyl group participates in peptide bond formation
Post-translational modification: no modification (no carbohydrate detected)
Molecular weight: 89000 Da (equilibrium sedimentation)

Kikuchi, M.; Sakaguchi, K. Some enzymatic properties and substrate specificities of peptidoglutaminase-I and II (1973), Agric. Biol. Chem., 37, 1813-1821.
Organisms: Niallia circulans
Substrates and products: benzyloxycarbonyl-D-Gln + H2O -> benzyloxycarbonyl-D-Glu + NH3; benzyloxycarbonyl-L-Gln + H2O -> benzyloxycarbonyl-L-Glu + NH3; benzyloxycarbonyl-L-Gln-Gly + H2O -> benzyloxycarbonyl-L-Glu-Gly + NH3 (peptidoglutaminase II); benzyloxycarbonyl-L-Gln-Gly methyl ester + H2O -> benzyloxycarbonyl-L-Glu-Gly methyl ester + NH3 (peptidoglutaminase II); benzyloxycarbonyl-L-Gln-L-Pro + H2O -> benzyloxycarbonyl-L-Glu-L-Pro + NH3 (peptidoglutaminase II); Gly-L-Gln + H2O -> Gly-L-Glu + NH3; Gly-L-Pro-L-Leu-Gly-L-Gln + H2O -> Gly-L-Pro-L-Leu-Gly-L-Glu + NH3; L-Gln + H2O -> L-Glu + NH3; L-Gln-Gly + H2O + H2O -> L-Glu-Gly + NH3 (peptidoglutaminase II); L-His-L-Ser-L-Gln-Gly-L-Thr-L-Phe-L-Thr + H2O -> L-His-L-Ser-L-Glu-Gly-L-Thr-L-Phe-L-Thr + NH3; L-Ile-L-Gln-L-Asn-L-CysH-L-Pro-L-Leu-Gly-acetate + H2O -> L-Ile-L-Glu-L-Asn-L-CysH-L-Pro-L-Leu-Gly-acetate + NH3; L-Leu-Gly-L-Gln + H2O -> L-Leu-Gly-L-Glu + NH3; L-Lys-L-Gln-Gly + H2O -> L-Lys-L-Glu-Gly + NH3; L-Phe-L-Gln-Gly + H2O -> L-Phe-L-Glu-Gly + NH3; L-Pro-L-Gln + H2O -> L-Pro-L-Glu + NH3; L-Pro-L-Leu-Gly-L-Gln + H2O -> L-Pro-L-Leu-Gly-L-Glu + NH3; L-Ser-L-Gln-Gly + H2O -> L-Ser-L-Glu-Gly + NH3; L-Tyr-L-Gln + H2O -> L-Tyr-L-Glu + NH3; N-acetyl-L-Gln + H2O -> N-acetyl-L-Glu + NH3; tert-amyloxycarbonyl-L-Gln-L-Leu-Gly + H2O -> tert-amyloxycarbonyl-L-Glu-L-Leu-Gly + NH3; tert-amyloxycarbonyl-L-Gln-L-Pro + H2O -> tert-amyloxycarbonyl-L-Glu-Pro + NH3; tert-amyloxycarbonyl-L-Gln-Pro + H2O -> tert-amyloxycarbonyl-L-Glu-L-Leu-Gly + NH3 (peptidoglutaminase II)
Inhibitors (-): AgNO3; Hg2+ (HgCl2); N-bromosuccinimide; sodium lauryl sulfate
KM: 0.1 mM for N-acetyl-L-Gln; 0.11 mM for benzyloxycarbonyl-L-Gln; 0.12 mM for tert-amyloxycarbonyl-L-Gln-L-Pro; 0.16 mM for L-Tyr-L-Gln; 0.19 mM for L-Pro-L-Gln; 0.21 mM for benzyloxycarbonyl-L-Gln-L-Pro; 0.33 mM for Gly-L-Gln; 0.35 mM for L-Leu-Gly-L-Gln; 1.57 mM for benzyloxycarbonyl-D-Gln; 5 mM for L-Gln; 23.3 mM for L-Leu-Gly-L-Gln
pH optimum: 8 (hydrolysis of benzyloxycarbonyl-L-Gln)
Temperature optimum: 55 °C (hydrolysis of benzyloxycarbonyl-L-Gln)
pH stability: 5-12.5 (40°C, 1 h, stable); 5-12.5 (1°C, 22 h, stable)
Thermal stability: 40 °C (10 min, stable up to); 55 °C (10 min, complete inactivation)

Kikuchi, M.; Sakaguchi, K. Peptidoglutaminase-I and II: Isolation in homogeneous form (1973), Agric. Biol. Chem., 37, 827-835.
Organisms: Niallia circulans
Substrates and products: benzyloxycarbonyl-L-Gln + H2O -> benzyloxycarbonyl-L-Glu + NH3
Specific activity: 303 µmol/min/mg
Molecular weight: 90000 Da (gel filtration)

Kikuchi, M.; Hayashida, H.; Nakano, E.; Sakaguchi, K. Peptidoglutaminase. Enzymes for selective deamidation of gamma-amide of peptide-bound glutamine (1971), Biochemistry, 10, 1222-1229.
Organisms: Niallia circulans
Substrates and products: benzyloxycarbonyl-L-Gln + H2O -> benzyloxycarbonyl-L-Glu + NH3; Gly-L-Gln + H2O -> Gly-L-Glu + NH3; L-Gln + H2O -> L-Glu + NH3; L-Gln-Gly + H2O + H2O -> L-Glu-Gly + NH3; L-Leu-Gly-L-Gln + H2O -> L-Leu-Gly-L-Glu + NH3; L-Pro-L-Gln + H2O -> L-Pro-L-Glu + NH3; L-Tyr-L-Gln + H2O -> L-Tyr-L-Glu + NH3; N-acetyl-L-Gln + H2O -> N-acetyl-L-Glu + NH3; phthaloyl-DL-Gln + H2O -> ?
Inhibitors (-): Cu2+; Hg2+
Specific activity: 65.5 µmol/min/mg
pH optimum: 7.5

Hamada, J.S. High performance liquid chromatography of Bacillus circulans peptidoglutaminase for laboratory and industrial uses (1995), J. Chromatogr. A, 702, 163-172.
Organisms: Niallia circulans
Specific activity: 205.3 µmol/min/mg
Molecular weight: 90000 Da